Receptor: FLR1
Organism: Arabidopsis thaliana
Protein name: Leucine-rich repeat protein FLOR 1

Ligands in cell-cell communication lists:
AT4G19410: listed by PlantPhoneDB; from plant.MAP
AT5G45280: listed by PlantPhoneDB; from plant.MAP
GDPD5 (Glycerophosphodiester phosphodiesterase GDPD5): listed by PlantPhoneDB; from plant.MAP